One subsystem of iAF692, a genome-scale metabolic model of Methanosarcina barkeri str. Fusaro: 1 reaction and 4 genes.

1. GLUS F420
   2-Oxoglutarate + Coenzyme ferredoxin 420-2 (reduced) + L-Glutamine => Coenzyme ferredoxin 420-2 (oxidized) + 2 L-Glutamate  (cytosol)
   Genes: (Mbar_A0663 or Mbar_A0664 or Mbar_A0665) and Mbar_A0227

Subsystem: Glutamate Metabolism